# Sulfate
KEGG compound C00059
Also called: Sulfuric acid

Properties:
  Formula: H2SO4
  Exact mass: 97.9674
  Mol weight: 98.08

Reactions:
  3'-Phosphoadenylyl sulfate + H2O <=> Sulfate + Adenosine 3',5'-bisphosphate (R00507, EC 3.6.2.2)
  Sulfite + H2O + 2 Ferricytochrome c <=> Sulfate + 2 Ferrocytochrome c + 2 H+ (R00528, EC 1.8.2.1)
  ATP + Sulfate <=> Diphosphate + Adenylyl sulfate (R00529, EC 2.7.7.4)
  ADP + Sulfate <=> Orthophosphate + Adenylyl sulfate (R00530, EC 2.7.7.5)
  Adenylyl sulfate + H2O <=> AMP + Sulfate (R00531, EC 3.6.2.1)
  L-Serine O-sulfate + H2O <=> Pyruvate + Ammonia + Sulfate (R00532, EC 4.3.1.10)
  Sulfite + Oxygen + H2O <=> Sulfate + Hydrogen peroxide (R00533, EC 1.8.3.1)
  D-Glucose 6-sulfate + H2O <=> D-Glucose + Sulfate (R00534, EC 3.1.6.3)
  Choline sulfate + H2O <=> Choline + Sulfate (R01028, EC 3.1.6.6)
  Monomethyl sulfate + H2O <=> Methanol + Sulfate (R01145, EC 3.1.6.16)
  Aryl sulfate + H2O <=> Phenol + Sulfate (R01243, EC 3.1.6.1)
  (R)-2-O-Sulfolactate + H2O <=> (R)-Lactate + Sulfate (R01448, EC 3.1.6.17)
  Adenylyl sulfate + ATP <=> Sulfate + P1,P4-Bis(5'-adenosyl)tetraphosphate (R01618, EC 2.7.7.53)
  Adenylyl sulfate + Ammonia <=> Adenosine 5'-phosphoramidate + Sulfate (R01619, EC 2.7.7.51)
  Trithionate + H2O <=> Thiosulfate + Sulfate (R01930, EC 3.12.1.1)
  N-Sulfo-D-glucosamine + H2O <=> D-Glucosamine + Sulfate (R01963, EC 3.10.1.1)
  L-Cystine + Sulfate <=> S-Sulfo-L-cysteine + L-Cysteine (R02409, EC 1.8.4.3)
  Cyclohexylsulfamate + H2O <=> Cyclohexylamine + Sulfate (R02564, EC 3.10.1.2)
  N,6-O-Disulfo-D-glucosamine + H2O <=> N-Sulfo-D-glucosamine + Sulfate (R03216, EC 3.1.6.11)
  Dehydroepiandrosterone sulfate + H2O <=> Dehydroepiandrosterone + Sulfate (R03404, EC 3.1.6.2)
  4-Deoxy-beta-D-gluc-4-enuronosyl-(1,3)-N-acetyl-D-galactosamine 4-sulfate + H2O <=> 4-Deoxy-beta-D-gluc-4-enuronosyl-(1,3)-N-acetyl-D-galactosamine + Sulfate (R03517, EC 3.1.6.9)
  4-Deoxy-beta-D-gluc-4-enuronosyl-(1,3)-N-acetyl-D-galactosamine 6-sulfate + H2O <=> 4-Deoxy-beta-D-gluc-4-enuronosyl-(1,3)-N-acetyl-D-galactosamine + Sulfate (R03518, EC 3.1.6.10)
  Estrone 3-sulfate + H2O <=> Sulfate + Estrone (R03980, EC 3.1.6.1)
  Glucobrassicin + H2O <=> 3-Indoleacetonitrile + D-Glucose + Sulfate + Sulfur (R04094, EC 3.2.1.147)
  Sulfatide + H2O <=> Galactosylceramide + Sulfate (R04856, EC 3.1.6.1, 3.1.6.8)
  S-Glutathionyl-L-cysteine + Sulfate <=> S-Sulfo-L-cysteine + Glutathione (R04860, EC 1.8.4.3)
  Sulfatide + H2O <=> Galactosylceramide + Sulfate (R06280, EC 3.1.6.1, 3.1.6.8)
  Toluene-4-sulfonate + Oxygen <=> 4-Cresol + Sulfate (R07663, EC 1.14.13.-)
  5-Sulfosalicylate + Oxygen <=> 2,5-Dihydroxybenzoate + Sulfate (R07686)
  G01945 + H2O <=> G01977 + Sulfate (R07806, EC 3.1.6.4)
  G13073 + H2O <=> G13074 + Sulfate (R07808, EC 3.1.6.14)
  G13034 + H2O <=> G13035 + Sulfate (R07812, EC 3.1.6.13)
  G13036 + H2O <=> G13037 + Sulfate (R07814, EC 3.10.1.1)
  G13039 + H2O <=> G13040 + Sulfate (R07817, EC 3.1.6.18)
  G09660 + H2O <=> G02632 + Sulfate (R07819, EC 3.1.6.14)
  G13041 + H2O <=> G13042 + Sulfate (R07821, EC 3.1.6.13)
  G12336 + H2O <=> G13043 + Sulfate (R07823, EC 3.1.6.12)
  Sulfuric monoester + Glutathione <=> Sulfate + R-S-Glutathione (R08512, EC 2.5.1.18)
  Cholesterol + Sulfate <=> Cholesterol sulfate + H2O (R08941, EC 3.1.6.2)
  Pregnenolone + Sulfate <=> 3beta-Hydroxypregn-5-en-20-one sulfate + H2O (R08942, EC 3.1.6.2)
  Thiosulfate + 5 H2O + 8 Ferricytochrome c <=> 2 Sulfate + 8 Ferrocytochrome c + 10 H+ (R10151)
  Sulfite + Quinone + H2O <=> Sulfate + Hydroquinone (R11487, EC 1.8.5.6)
  [SoxY protein]-S-sulfosulfanyl-L-cysteine + H2O <=> [SoxY protein]-S-sulfanyl-L-cysteine + Sulfate (R12096, EC 3.1.6.20)
  [SoxY protein]-S-(2-sulfodisulfanyl)-L-cysteine + H2O <=> [SoxY protein]-S-disulfanyl-L-cysteine + Sulfate (R12097, EC 3.1.6.20)
  Alkyl sulfate + 2-Oxoglutarate + Oxygen <=> Aldehyde + Succinate + CO2 + Sulfate (R12778, EC 1.14.11.77)
  Alkyl sulfate + H2O <=> Alcohol + Sulfate (R12797, EC 3.1.6.21)
  2-Butyloctyl sulfate + H2O <=> 2-Butyloctan-1-ol + Sulfate (R12798, EC 3.1.6.22)
  Lactosylceramide sulfate + H2O <=> Lactosylceramide + Sulfate (R12961, EC 3.1.6.8)
  N-(Sulfonatooxy)alkanimidothioate <=> Nitrile + Sulfate + Sulfur (R13121, EC 4.8.1.5)
  N-(Sulfonatooxy)alkenimidothioic acid <=> Epithionitrile + Sulfate (R13129, EC 4.8.1.6)
  Phenyl-N-(sulfonatooxy)methanimidothioate <=> Benzyl thiocyanate + Sulfate (R13132, EC 4.8.1.7)
  N-(Sulfonatooxy)prop-2-enimidothioate <=> Prop-2-enylthiocyanate + Sulfate (R13133, EC 4.8.1.8)
  N-(Sulfonatooxy)prop-2-enimidothioate <=> 2-(Thiiran-2-yl)acetonitrile + Sulfate (R13134, EC 4.8.1.8)
  Tetrathionate + H2O <=> Thiosulfate + Sulfur + Sulfate + H+ (R13400, EC 3.12.1.-)

Pathways:
  Purine metabolism (map00230)
  Monobactam biosynthesis (map00261)
  Cysteine and methionine metabolism (map00270)
  Sulfur metabolism (map00920)
  Metabolic pathways (map01100)
  Biosynthesis of secondary metabolites (map01110)
  Microbial metabolism in diverse environments (map01120)
  Sulfur cycle (map01320)
  ABC transporters (map02010)
  Quorum sensing (map02024)

Modules:
  Assimilatory sulfate reduction, sulfate => H2S (M00176)
  Sulfur oxidation, SOX system, thiosulfate => sulfate (M00595)
  Dissimilatory sulfate reduction, sulfate => H2S (M00596)
  Sulfur oxidation, tetrathionate intermediate (S4I) pathway, thiosulfate => sulfur + sulfate + thiosulfate (M00984)
  Assimilatory sulfate reduction, plants, sulfate => H2S (M00987)

Comment:
  Same as: D05963

Cross-references:
  CAS: 7664-93-9
  PubChem: 3359
  ChEBI: 16189 26836
  KNApSAcK: C00007530
  PDB-CCD: SO4[PDBj]
  J-GLOBAL: J3.749D
